Reaction: Long-chain ester + CoA = Acyl-CoA + Long-chain alcohol
Not balanced or not checked.

The same reaction in each source database:
- KEGG: Acyl-CoA + Long-chain alcohol <=> CoA + Long-chain ester

Names: acyl-CoA:long-chain-alcohol O-acyltransferase; long-chain-alcohol O-fatty-acyltransferase
EC numbers: 2.3.1.75 (long-chain-alcohol O-fatty-acyltransferase)
Source identifiers: KEGG R01999
MetaNetX MNXR147480
